Type: protein
Organism: Homo sapiens

Targets:
[this protein] is a component of Nucleolar ribonuclease P complex (complex). PMID 30454648
[this protein] is a component of Ribonuclease MRP complex (complex). PMID 40413743

Regulator: POP1
Identifier: Q99575
Protein name: Ribonucleases P/MRP protein subunit POP1